LTP1 (SGD:S000006277)
GO-CAM causal activity model. Organism: Saccharomyces cerevisiae S288C.

Annotated activities:
- LTP1 acts in protein dephosphorylation [direct assay: PMID 7629177]
- LTP1 has protein tyrosine phosphatase activity [direct assay: PMID 7629177]
Other statements:
- LTP1 (located in cytoplasm) [high throughput direct assay: PMID 14562095]
- LTP1 (located in nucleus) [high throughput direct assay: PMID 14562095]